Compound: Dopaquinone
KEGG compound C00822

[Properties]
- Formula: C9H9NO4
- Exact mass: 195.0532
- Mol weight: 195.17

[Reactions]
- Oxygen + 2 3,4-Dihydroxy-L-phenylalanine <=> 2 Dopaquinone + 2 H2O (R00045, EC 1.10.3.1, 1.14.18.1)
- 3,4-Dihydroxy-L-phenylalanine + L-Tyrosine + Oxygen <=> Dopaquinone + 3,4-Dihydroxy-L-phenylalanine + H2O (R02078, EC 1.10.3.1, 1.14.18.1)
- Dopaquinone <=> 2-Carboxy-2,3-dihydro-5,6-dihydroxyindole (R02962)
- L-Dopachrome + 3,4-Dihydroxy-L-phenylalanine <=> 2-Carboxy-2,3-dihydro-5,6-dihydroxyindole + Dopaquinone (R03672)
- Dopaquinone + L-Cysteine <=> Cysteinyldopa (R08848)

[Pathways]
- Tyrosine metabolism (map00350)
- Metabolic pathways (map01100)

[Networks]
- Dopamine and serotonin metabolism (nt06028)

[Cross-references]
- CAS: 4430-97-1 25520-73-4
- PubChem: 4080
- PDB-CCD: G1X[PDBj]
